Causal activity model. Organism: Danio rerio.

1. activity of mipb [mutant phenotype: PMID 37369320]
   is causally upstream of or within lens fiber cell development [mutant phenotype: PMID 37369320]

Gene products: mipb

Model: lens fiber cell development enabled by mipb Drerl